COPZ2: pathway-derived functional interactions
Reactome functional interaction network. Organism: Homo sapiens.

- COPZ2 is functionally linked, without direction, to [same complex, shared input] ACTR10, ACTR1A, ANK1, ANK2, ANK3, ARF4, ARFGAP1, ARFGAP2, ARFGAP3, BET1, BET1L, BNIP1, CAPZA1, CAPZA2, CAPZA3, CAPZB, CD55, CD59, CENPE, COG1, COG2, COG3, COG4, COG5, COG6, COG7, COG8, DCTN1, DCTN2, DCTN3, DCTN4, DCTN5, DCTN6, DYNC1H1, DYNC1I1, DYNC1I2, DYNC1LI1, DYNC1LI2, DYNLL1, DYNLL2, FOLR1, GBF1, GOLGA2, GOLGB1, GORASP1, GOSR1, GOSR2, INS, KDELR1, KDELR2, KDELR3, KIF11, KIF15, KIF18A, KIF22, KIF23, KIF26A, KIF2A, KIF2B, KIF2C, KIF3A, KIF3B, KIF3C, KIF4A, KIF4B, KIF5A, KIFAP3, KLC1, KLC2, NBAS, RAB1B, RACGAP1, RINT1, SEC22B, SPTA1, SPTAN1, SPTB, SPTBN1, SPTBN2, SPTBN4, SPTBN5, STX18, STX5, SURF4, TMED10, TMED2, TMED3, TMED7, TMED9, TMEM115, USE1, USO1, YKT6, ZW10.
- COPZ2 is functionally linked, without direction, to [same complex] ARCN1, COPA, COPB1, COPB2, COPE, COPG1, COPG2.